Reaction: quinolinate (MNXM555) [side 1] = quinolinate (MNXM555) [side 2]
Mass and charge balanced. Transport between compartments.
Compounds:
- quinolinate (MNXM555; chebi:29959), C7H3NO4, charge -2, SMILES O=C([O-])C1=CC=CN=C1C(=O)[O-]

The same reaction in each source database:
- BiGG: Quinolinate [model boundary] = Quinolinate [extracellular]
- BiGG: Quinolinate [mitochondrion] = Quinolinate [cytosol]
- ModelSEED: Quinolinate [inside] = Quinolinate [outside]

Names: Exchange of Quinolinic Acid; Quinolinate reversible mitochondrial transport; Transport of pyridine-2,3-dicarboxylate, mitochondrial; Quinolinate reversible transport; Transport of pyridine-2,3-dicarboxylate; U147

Source identifiers: BiGG EX_quln_e, BiGG QULNtm, ModelSEED rxn09716
MetaNetX MNXR103401
